Pathway figure: Phillyrin Prevents Neuroinflammation-Induced Blood–Brain Barrier Damage Following Traumatic Brain Injury via Altering Microglial Polarization
Paper: Phillyrin Prevents Neuroinflammation-Induced Blood–Brain Barrier Damage Following Traumatic Brain Injury via Altering Microglial Polarization. Qian Jiang, et al. Front Pharmacol. 2021;12:719823. PMC8565465, F8

Caption: Schematic illustration of the possible mechanisms of Phi on TBI-mediated BBB damage. As illustrated, microglia become activated into an inflammatory state and release plenty of pro-inflammatory factors such as TNF-α,IL-1β, and IL-6 in the lesions of TBI. At the same time, phospho-NK-κB p65 is upregulated and translocates into the nuclei. Phi inhibits the nuclear translocation of phospho-NK-κB p65 by enhancing the PPARγ signaling pathway, promoting microglial “M2” polarization. Therefore, Phi mitigates BBB injury following TBI.
